Golgin45-Grasp55-Rab2(GTP) complex
Rattus norvegicus, CORUM

Golgin-45 specifically interacts with rab2 (GTP) and forms together with GRASP55 a rab2 effector complex on medial-Golgi essential for normal protein transport and Golgi structure.

Synonyms: Blzf1-Gorasp2-Rab2a complex
Functions: Golgi membrane; regulation of vesicle-mediated transport; Golgi reassembly
Cell line: NRK cells, Golgi membrane
Purification: affinity chromatography technologies; fluorescence microscopy
Reference: PMID 11739401

Subunits (3):
- Blzf1 (basic leucine zipper nuclear factor 1): Basic leucine zipper nuclear factor 1
- Gorasp2 (golgi reassembly stacking protein 2): Golgi reassembly-stacking protein 2
- Rab2a (RAB2A, member RAS oncogene family): Ras-related protein Rab-2A
